1-(4-chlorophenyl)-3-(3-(4-chlorophenyl)-5,5-dimethyl-1-(3-(5-nitrofuran-2-yl)allyldienehydrazinocarbonylmethyl)-2-oxoimidazolidin-4-yl)-1-hydroxyurea
Homo sapiens, Comparative Toxicogenomics Database, MeSH C492847

Interactions in context:
- 1-(4-chlorophenyl)-3-(3-(4-chlorophenyl)-5,5-dimethyl-1-(3-(5-nitrofuran-2-yl)allyldienehydrazinocarbonylmethyl)-2-oxoimidazolidin-4-yl)-1-hydroxyurea inhibits the reaction [CERS2 protein affects the expression of ABCB1 protein] (PMID 34915026)
- 1-(4-chlorophenyl)-3-(3-(4-chlorophenyl)-5,5-dimethyl-1-(3-(5-nitrofuran-2-yl)allyldienehydrazinocarbonylmethyl)-2-oxoimidazolidin-4-yl)-1-hydroxyurea inhibits the reaction [CERS6 protein affects the expression of ABCB1 protein] (PMID 34915026)
- 1-(4-chlorophenyl)-3-(3-(4-chlorophenyl)-5,5-dimethyl-1-(3-(5-nitrofuran-2-yl)allyldienehydrazinocarbonylmethyl)-2-oxoimidazolidin-4-yl)-1-hydroxyurea inhibits the reaction [Thapsigargin results in decreased expression of ABCB1 protein] (PMID 34915026)
- 1-(4-chlorophenyl)-3-(3-(4-chlorophenyl)-5,5-dimethyl-1-(3-(5-nitrofuran-2-yl)allyldienehydrazinocarbonylmethyl)-2-oxoimidazolidin-4-yl)-1-hydroxyurea inhibits the reaction [Tunicamycin results in decreased expression of ABCB1 protein] (PMID 34915026)
